MNXR182868: L-proline:quinone oxidoreductase

Reaction: (S)-1-pyrroline-5-carboxylate (MNXM1105060) + a quinol (MNXM4100) = L-proline (MNXM114) + C15602 (MNXM496895)
Not balanced or not checked.
EC numbers: 1.5.5.2 (proline dehydrogenase)

The same reaction in each source database:
- ModelSEED rxn39286 (L-proline:quinone oxidoreductase): L-Proline + C15602 = 1-Pyrroline-5-carboxylate + p-Hydroquinone
